MNXR203343: 4'-phosphooxetanocin A phosphatase

Reaction: oxetanocin A + phosphate = 4'-phosphooxetanocin A + H2O
Mass and charge balanced.
Compounds:
- oxetanocin A (MNXM159120; chebi:86012), C10H13N5O3, charge 0, SMILES NC1=NC=NC2=C1N=CN2[C@@H]1O[C@H](CO)[C@H]1CO
- phosphate (MNXM9; chebi:43474), HO4P, charge -2, SMILES [H]OP(=O)([O-])[O-]
- 4'-phosphooxetanocin A (MNXM159121; chebi:85720), C10H12N5O6P, charge -2, SMILES NC1=NC=NC2=C1N=CN2[C@@H]1O[C@H](COP(=O)([O-])[O-])[C@H]1CO
- H2O (WATER; mnx:WATER), H2O, charge 0, SMILES [H]O[H]
EC numbers: 3.1.3.112 (4'-phosphooxetanocin A phosphatase)

The same reaction in each source database:
- Rhea 81367: 4'-phosphooxetanocin A + H2O = oxetanocin A + phosphate
